Relations of Homo sapiens SNORA37 in Comparative Toxicogenomics Database, through Pathway Commons

SNORA37 is affected by Lactic Acid [PMID 30851411]; bisphenol A [PMID 31715268]; versicolorin A [PMID 32106047].